Cd2ap, Smad2, Smad3 mouse PMID:19679673
GO-CAM causal activity model. Organism: Mus musculus.

Activities:
1. activity of Smad2 [PMID 19679673]
   occurs in: podocyte [PMID 19679673]
   is causally upstream of or within cell population proliferation [PMID 19679673]
2. activity of Smad3 [PMID 19679673]
   occurs in: podocyte [PMID 19679673]
   is causally upstream of or within cell population proliferation [PMID 19679673]
3. activity of Cd2ap [PMID 19679673]
   occurs in: podocyte [PMID 19679673]
   is causally upstream of or within cell population proliferation [PMID 19679673]
4. activity of Smad2 [PMID 19679673]
   occurs in: podocyte [PMID 19679673]
   is causally upstream of or within response to transforming growth factor beta [PMID 19679673]
5. activity of Smad3 [PMID 19679673]
   occurs in: podocyte [PMID 19679673]
   is causally upstream of or within response to transforming growth factor beta [PMID 19679673]
6. activity of Cd2ap [PMID 19679673]
   occurs in: podocyte [PMID 19679673]
   is causally upstream of or within response to transforming growth factor beta [PMID 19679673]
7. activity of Smad3 [PMID 19679673]
   occurs in: podocyte [PMID 19679673]
   is causally upstream of or within apoptotic process [PMID 19679673]
8. activity of Cd2ap [PMID 19679673]
   occurs in: podocyte [PMID 19679673]
   is causally upstream of or within apoptotic process [PMID 19679673]
9. activity of Cd2ap [PMID 19679673]
   is causally upstream of or within regulation of protein binding [PMID 19679673]
10. protein binding, enabled by Cd2ap [PMID 19679673]
11. protein binding, enabled by Tgfbr1 [PMID 19679673]

Gene products: Cd2ap, Smad2, Smad3, Tgfbr1